Caption: Expression profiles of the genes encoding enzymes in phenylpropanoid biosynthesis pathway at 12 dai. The blue arrows point to extensin peroxidases [EC: 1.11.1.7] that participate in lignin biosynthesis. Boxes colored in red represent down-regulated genes encoding that enzyme. Boxes colored in green represent up-regulated genes. Boxes colored in yellow represent multiple genes encode the enzyme and some of those different gene copies are up-regulated, while others are down-regulated.
Paper: Analysis of Gene expression in soybean (Glycine max) roots in response to the root knot nematode Meloidogyne incognita using microarrays and KEGG pathways. Heba MM Ibrahim, et al. BMC Genomics. 2011;12:220-220. PMC3225080, F4
Pathway figure: Expression profiles of the genes encoding enzymes in phenylpropanoid biosynthesis pathway at 12 dai
